Roles of FMRP in the pathogenesis of AD
Fragile X mental retardation protein: from autism to neurodegenerative disease. Hansen Wang. Front Cell Neurosci. 2015;9:43. PMC4325920, F1

Potential roles of FMRP in the pathogenesis of AD. (A) FMRP might be involved in oligomeric Aβ induced neurotoxicity. At pathological concentrations, Aβ oligomers may interact with multiple neuronal synaptic receptors such as mGluR5-PrPC, NMDARs, AMPARs, and EphB2, triggering a series of toxic synaptic events which may involve FMRP and eventually lead to synaptic dysfunction and neuronal loss. These events include: Aberrant activation of PI3K-Akt-mTORC1 and MEK-ERK signaling pathways linked to cap-dependent translation result in altered synthesis of synaptic proteins; Oligomeric Aβ exposure disrupts the balance between tau kinase (GSK3β, CaMKII, Akt, Fyn, and ERK1/2) and phosphatase (PP2A, STEP, and PTEN) activities, inducing tau hyperphosphorylation and aggregation; Stimulating EphB2-Rac1/PAK1 signaling by Aβ oligomers induces cofilin phosphorylation and actin depolymerization, leading to actin network disorganization; Binding of Aβ oligomers to PrPC-mGluR5 activates Fyn kinase which phosphorylates not only tau, but also NR2B subunit of NMDARs, enhancing NMDAR activity and causing excitotoxicity; STEP is also activated, inactivates Fyn, and dephosphorylates AMPARs and NMDARs, resulting in endocytosis of glutamate receptors, a cellular process involves Arc, PSD-95, SAPAP, and other synaptic proteins. Purple proteins are those whose mRNAs are FMRP targets (Darnell and Klann, ; Pasciuto and Bagni, ; Santini and Klann, ); the blue ones are the interacting proteins of FMRP (Pasciuto and Bagni, ). Proteins with red lines around them indicate those that have been successfully manipulated either pharmacologically or genetically to reverse molecular, cellular and/or behavioral phenotypes in animal models of AD (Zhang et al., ; Malinow, ; Caccamo et al., ; Feld et al., ; Hamilton et al., ; Llorens-Martin et al., ) as well as ASDs (Goebel-Goody et al., ; Guo et al., ; Won et al., ; Darnell and Klann, ; Osterweil et al., ; Wang and Doering, ; Wang, ). Proteins with black lines around them are the ones that have been reported to be potential targets for AD therapy (Griffin et al., ; Lafay-Chebassier et al., ; Ma et al., ; Cisse et al., ; Moriguchi, ; Chang et al., ; Gross and Bassell, ; Nygaard et al., ; Sontag and Sontag, ). (B) FMRP in APP synthesis. Aβ oligomers stimulate dendritic APP synthesis through PrPC-mGluR5 mediated protein translation dependent pathway, providing template for secretase cleavage to produce Aβ and other metabolites. A positive feedback may exist whereby production of APP results in increased substrate for amyloidogenic processing and release of Aβ, which then acitivates mGluR5 to further stimulate APP translation. In this process, FMRP competes with the other RNA binding protein hnRNP C to modulate APP translation. FMRP is a repressor of APP translation, whereas hnRNP C acts as an enhancer. The rate of APP synthesis is directly influenced by the relative association of each RNA binding protein (Lee et al., ). In signaling pathways, arrows indicate positive (green) or inhibitory (red) consequence on downstream components, but they do not necessarily represent direct interactions.

Possible Homo sapiens genes, matched automatically to the figure's text: SYNGAP1, NF1, ARC, PTEN, FYN, TSC1, TSC2, PAK1, GSK3B, RHEB, MTOR, EIF4E, MAP1B, MAP2, APP
